Erythrityl tetranitrate Drug Metabolism (SMP0130653)

Organism: Homo sapiens
Category: Metabolite Pathway / Metabolic

Description:
Erythrityl tetranitrate is a drug that is not metabolized by the human body as determined by current research and biotransformer analysis. Erythrityl tetranitrate passes through the liver and is then excreted from the body mainly through the kidney.

Proteins:
Solute carrier organic anion transporter family member 1B1 (SLCO1B1, Q9Y6L6)

Compounds and other labels in the diagram:
Erythrityl Tetranitrate; Liver

References:
PMID 29126136, PMID 10358072, PMID 10601278, PMID 10644574